L-arginine biosynthesis in Clostridioides difficile (strain 630) (Peptoclostridium difficile)

Class: Amino-acid biosynthesis

Sub-pathway: L-arginine from L-ornithine and carbamoyl phosphate
Step 2 of 3: Argininosuccinate synthase, gene argG (CD630_17850), UniProt Q186Z6, EC 6.3.4.5
  L-citrulline + L-aspartate + ATP = 2-(N(omega)-L-arginino)succinate + AMP + diphosphate + H(+) [RHEA:10932]
  Location: Cytoplasm
  Evidence for the pathway: by sequence model
Step 3 of 3: Argininosuccinate lyase, gene argH (CD630_25000), UniProt Q182I5, EC 4.3.2.1
  2-(N(omega)-L-arginino)succinate = fumarate + L-arginine [RHEA:24020]
  Location: Cytoplasm
  Evidence for the pathway: by sequence model

Sub-pathway: N(2)-acetyl-L-ornithine from L-glutamate
Step 2 of 4: Acetylglutamate kinase, gene argB (CD630_20320), UniProt Q188A2, EC 2.7.2.8
  N-acetyl-L-glutamate + ATP = N-acetyl-L-glutamyl 5-phosphate + ADP [RHEA:14629]
  Location: Cytoplasm
  Function: Catalyzes the ATP-dependent phosphorylation of N-acetyl-L-glutamate.
  Evidence for the pathway: by sequence model
